Organism: Escherichia coli O139:H28 (strain E24377A / ETEC)

Member: 3-phenylpropionate-dihydrodiol/cinnamic acid-dihydrodiol dehydrogenase, gene hcaB (EcE24377A_2826), UniProt A7ZPY4, EC 1.3.1.87
  3-(cis-5,6-dihydroxycyclohexa-1,3-dien-1-yl)propanoate + NAD(+) = 3-(2,3-dihydroxyphenyl)propanoate + NADH + H(+) [RHEA:25062]
  (2E)-3-(cis-5,6-dihydroxycyclohexa-1,3-dien-1-yl)prop-2-enoate + NAD(+) = (2E)-3-(2,3-dihydroxyphenyl)prop-2-enoate + NADH + H(+) [RHEA:25066]
  Evidence for the pathway: by sequence model
Member: 3-phenylpropionate/cinnamic acid dioxygenase ferredoxin subunit, gene hcaC (EcE24377A_2825), UniProt A7ZPY3
  Cofactors: [2Fe-2S] cluster
  Function: Part of the multicomponent 3-phenylpropionate dioxygenase, that converts 3-phenylpropionic acid (PP) and cinnamic acid (CI) into 3-phenylpropionate-dihydrodiol (PP-dihydrodiol) and cinnamic acid-dihydrodiol (CI-dihydrodiol), respectively. This protein seems to be a 2Fe-2S ferredoxin.
  Evidence for the pathway: by sequence model
Member: 3-phenylpropionate/cinnamic acid dioxygenase ferredoxin--NAD(+) reductase component, gene hcaD (EcE24377A_2827), UniProt A7ZPY5, EC 1.18.1.3
  2 reduced [2Fe-2S]-[ferredoxin] + NAD(+) + H(+) = 2 oxidized [2Fe-2S]-[ferredoxin] + NADH [RHEA:16521]
  Cofactors: FAD
  Evidence for the pathway: by sequence model
Member: 3-phenylpropionate/cinnamic acid dioxygenase subunit beta, gene hcaF (EcE24377A_2824), UniProt A7ZPY2, EC 1.14.12.19
  3-phenylpropanoate + NADH + O2 + H(+) = 3-(cis-5,6-dihydroxycyclohexa-1,3-dien-1-yl)propanoate + NAD(+) [RHEA:20357]
  (E)-cinnamate + NADH + O2 + H(+) = (2E)-3-(cis-5,6-dihydroxycyclohexa-1,3-dien-1-yl)prop-2-enoate + NAD(+) [RHEA:25058]
  Function: Part of the multicomponent 3-phenylpropionate dioxygenase. Converts 3-phenylpropionic acid (PP) and cinnamic acid (CI) into 3-phenylpropionate-dihydrodiol (PP-dihydrodiol) and cinnamic acid-dihydrodiol (CI-dihydrodiol), respectively.
  Evidence for the pathway: by sequence model
Member: 3-(3-hydroxy-phenyl)propionate/3-hydroxycinnamic acid hydroxylase, gene mhpA (EcE24377A_0371), UniProt A7ZI94, EC 1.14.13.127
  3-(3-hydroxyphenyl)propanoate + NADH + O2 + H(+) = 3-(2,3-dihydroxyphenyl)propanoate + NAD(+) + H2O [RHEA:24785]
  (2E)-3-(3-hydroxyphenyl)prop-2-enoate + NADH + O2 + H(+) = (2E)-3-(2,3-dihydroxyphenyl)prop-2-enoate + NAD(+) + H2O [RHEA:27846]
  Cofactors: FAD
  Function: Catalyzes the insertion of one atom of molecular oxygen into position 2 of the phenyl ring of 3-(3-hydroxyphenyl)propionate (3-HPP) and hydroxycinnamic acid (3HCI).
  Evidence for the pathway: by sequence model
Member: 2,3-dihydroxyphenylpropionate/2,3-dihydroxicinnamic acid 1,2-dioxygenase, gene mhpB (EcE24377A_0372), UniProt A7ZI95, EC 1.13.11.16
  3-(2,3-dihydroxyphenyl)propanoate + O2 = (2Z,4E)-2-hydroxy-6-oxonona-2,4-dienedioate + H(+) [RHEA:23840]
  (2E)-3-(2,3-dihydroxyphenyl)prop-2-enoate + O2 = (2Z,4E,7E)-2-hydroxy-6-oxonona-2,4,7-trienedioate + H(+) [RHEA:25054]
  Cofactors: Fe(2+)
  Evidence for the pathway: by sequence model
Member: 2-hydroxy-6-oxononadienedioate/2-hydroxy-6-oxononatrienedioate hydrolase, gene mhpC (EcE24377A_0373), UniProt A7ZI96, EC 3.7.1.14
  (2Z,4E)-2-hydroxy-6-oxonona-2,4-dienedioate + H2O = (2Z)-2-hydroxypenta-2,4-dienoate + succinate + H(+) [RHEA:34187]
  (2Z,4E,7E)-2-hydroxy-6-oxonona-2,4,7-trienedioate + H2O = (2Z)-2-hydroxypenta-2,4-dienoate + fumarate + H(+) [RHEA:34191]
  Evidence for the pathway: by sequence model
Member: 2-keto-4-pentenoate hydratase, gene mhpD (EcE24377A_0374), UniProt A7ZI97, EC 4.2.1.80
  (S)-4-hydroxy-2-oxopentanoate = (2Z)-2-hydroxypenta-2,4-dienoate + H2O [RHEA:22580]
  Cofactors: a divalent metal cation
  Evidence for the pathway: by sequence model
Member: 4-hydroxy-2-oxovalerate aldolase, gene mhpE (EcE24377A_0376), UniProt A7ZI99, EC 4.1.3.39
  (S)-4-hydroxy-2-oxopentanoate = acetaldehyde + pyruvate [RHEA:22624]
  Function: Catalyzes the retro-aldol cleavage of 4-hydroxy-2-oxopentanoate to pyruvate and acetaldehyde. Is involved in the meta-cleavage pathway for the degradation of aromatic compounds.
  Evidence for the pathway: by sequence model
Member: Acetaldehyde dehydrogenase, gene mhpF (EcE24377A_0375), UniProt A7ZI98, EC 1.2.1.10
  acetaldehyde + NAD(+) + CoA = acetyl-CoA + NADH + H(+) [RHEA:23288]
  Function: Catalyzes the conversion of acetaldehyde to acetyl-CoA, using NAD(+) and coenzyme A. Is the final enzyme in the meta-cleavage pathway for the degradation of aromatic compounds.
  Evidence for the pathway: by sequence model

Pathway: 3-phenylpropanoate degradation (aromatic compound metabolism) in Escherichia coli O139:H28 (strain E24377A / ETEC).
